Curated chemical-gene interactions, Comparative Toxicogenomics Database
Organism: Danio rerio

The compound results in decreased expression of mRNA:
- hey1, klf2a, myh7, notch3, tbx2b (PMID 39396720)

The compound results in increased expression of mRNA:
- gata4, nkx2-5, notch1a (PMID 39396720)

Interactions in context:
- astaxanthine inhibits the reaction [the compound results in increased expression of GATA4 mRNA] (PMID 39396720)
- astaxanthine inhibits the reaction [the compound results in decreased expression of KIF2A mRNA] (PMID 39396720)

Effects on cell and tissue processes:
- the compound affects embryo development, in Embryo, Nonmammalian (PMID 39396720)
- astaxanthine inhibits the reaction [[the compound affects regulation of heart rate] which results in decreased heart contraction], in Embryo, Nonmammalian, Heart (PMID 39396720)
- [the compound affects regulation of heart rate] which results in decreased heart contraction, in Embryo, Nonmammalian, Heart (PMID 39396720)
- astaxanthine inhibits the reaction [the compound affects heart development], in Embryo, Nonmammalian, Heart (PMID 39396720)
- the compound affects heart development, in Embryo, Nonmammalian, Heart (PMID 39396720)
- astaxanthine inhibits the reaction [[the compound results in increased reactive oxygen species metabolic process] which results in increased abundance of Reactive Oxygen Species], in Embryo, Nonmammalian (PMID 39396720)
- the compound results in increased reactive oxygen species metabolic process, in Embryo, Nonmammalian (PMID 39396720)
- [the compound results in increased reactive oxygen species metabolic process] which results in increased abundance of Reactive Oxygen Species, in Embryo, Nonmammalian (PMID 39396720)
- the compound affects regulation of heart rate, in Embryo, Nonmammalian, Heart (PMID 39396720)

Compound: isavuconazole (MeSH C508735)
